Caption: PhoQ repression by high extracellular magnesium leads to low levels of phosphorylated PhoP (PhoP-P) and basal expression of QueE, sufficient for QueE's function in the queosine tRNA modification pathway. Septation is unaffected. Strong stimulation of PhoQ by cationic antimicrobial peptides leads to an increase in levels of PhoP-P, which results in increased transcription of queE. When cells produce high levels of QueE, the protein associates with the divisome and inhibits septation.
Paper: Antimicrobial peptides trigger a division block in Escherichia coli through stimulation of a signalling system. Srujana S. Yadavalli, et al. Nat Commun. 2016;7:12340. PMC4974570, F6
Pathway figure: Antimicrobial peptides trigger a division block in Escherichia coli through stimulation of a signalling system
